Pathway: coenzyme A biosynthesis
Organism: Paraburkholderia phymatum (strain DSM 17167 / CIP 108236 / LMG 21445 / STM815) (Burkholderia phymatum)

Class: Cofactor biosynthesis

Sub-pathway: CoA from (R)-pantothenate
Step 1 of 5: Type III pantothenate kinase, gene coaX (Bphy_0203), UniProt B2JKK7, EC 2.7.1.33
  (R)-pantothenate + ATP = (R)-4'-phosphopantothenate + ADP + H(+) [RHEA:16373]
  Cofactors: NH4(+), K(+)
  Location: Cytoplasm
  Evidence for the pathway: by sequence model
Step 4 of 5: Phosphopantetheine adenylyltransferase, gene coaD (Bphy_0310), UniProt B2JCN4, EC 2.7.7.3
  (R)-4'-phosphopantetheine + ATP + H(+) = 3'-dephospho-CoA + diphosphate [RHEA:19801]
  Cofactors: Mg(2+)
  Location: Cytoplasm
  Function: Reversibly transfers an adenylyl group from ATP to 4'-phosphopantetheine, yielding dephospho-CoA (dPCoA) and pyrophosphate.
  Evidence for the pathway: by sequence model
